Proposed signaling pathway underlying PMA-induced activation of the Tspo promoter
Phorbol-12-myristate 13-acetate acting through protein kinase Cε induces translocator protein (18-kDa) Tspo gene expression. Amani Batarseh, et al. Biochemistry. ;47(48):12886-12899. PMC2645926, Figure 11

Candidate Homo sapiens genes, from OCR of the figure and alias matching: JUNB, ETS2, JUND, JUN, FOSL1, FOSB, FOS, FOSL2, TSPO, ETS1, GABPA
